Solute carrier family 28 member 3 (gene SLC28A3, UniProt Q9ERH8, HMDBP12299); also called Concentrative Na(+)-nucleoside cotransporter 3, CNT 3, mCNT3

Organism: Mus musculus
Specific function: Sodium-dependent, pyrimidine- and purine-selective. Involved in the homeostasis of endogenous nucleosides. Exhibits the transport characteristics of the nucleoside transport system cib or N3 subtype (N3/cib) (with marked transport of both thymidine and inosine). Employs a 2:1 sodium/nucleoside ratio. Also able to transport gemcitabine, 3'-azido-3'-deoxythymidine (AZT), ribavirin and 3-deazauridine (By similarity).
Domains: Gate (PF07670), Nucleos_tra2_C (PF07662), Nucleos_tra2_N (PF01773)

Gene Ontology:
Biological process: pyrimidine-containing compound transmembrane transport; retina homeostasis; nucleoside transmembrane transport; purine nucleoside transmembrane transport; pyrimidine nucleoside transport; uridine transport
Cellular component: brush border membrane; integral to plasma membrane
Molecular function: nucleoside:sodium symporter activity; pyrimidine- and adenine-specific:sodium symporter activity; nucleoside transmembrane transporter activity; symporter activity; purine-specific nucleoside:sodium symporter activity; uridine transmembrane transporter activity

References:
PMID 15489334, PMID 16141072, PMID 11032837